Metabolic pathway for n-butanol production via reverse Beta-oxidation in yeast
n-Butanol production in Saccharomyces cerevisiae is limited by the availability of coenzyme A and cytosolic acetyl-CoA. Virginia Schadeweg, et al. Biotechnol Biofuels. 2016;9:44. PMC4765181, F1

Metabolic pathway for n-butanol production via reverse β-oxidation in yeast. n-Butanol production and reverse β-oxidation are shown as a process of one or several rotations, respectively, of an acetoacetyl-CoA-derived synthesis pathway. This pathway can generate various compounds with different chain lengths. The different isoenzymes used in this study (Fig. , Table ) are shown for each reaction. The reaction of SsnphT7 (use of malonyl-CoA and acetyl-CoA for production of acetoacetyl-CoA) is shown in light blue

Text mining of the figure suggests these Homo sapiens genes: ADH7, ADH1A, ADH1C, ADH4, ADH1B, ADH6, ADHFE1, ADH5, MFAP1, ABCD1
